Target: OMP
Organism: Homo sapiens
Identifier: P47874
Protein name: Olfactory marker protein

Regulation collected from pathway and interaction resources:
- Binding partners, no direction known: BEX1 [HINT, HPRD; PMID 12054873, 12911636]

Intercellular roles and location: intracellular